n-6 and n-3 HUFA biosynthetic pathway
The influence of FADS genetic variation and omega-3 fatty acid deficiency on cardiometabolic disease risk in a Mexican American population. Sarah A. Blomquist, et al. Front Nutr. 2025;12(NA). PMC11932658, F1

n-6 and n-3 HUFA biosynthetic pathway. FADS1/2, fatty acid desaturase 1 or 2; ELOVL2/5, fatty acid elongase 2 or 5; ALA, alpha-linolenic acid; SDA, stearidonic acid; EtSA, eicosatetranenoic acid; EPA, eicosapentaenoic acid; DPA, docosapentaenoic acid; DHA, docosahexaenoic acid; LA, linoleic acid; GLA, gamma-linolenic acid; DGLA, dihomogammalinoleic acid; ARA, arachidonic acid; ADA, adrenic acid; PL, phospholipid; FFA, free fatty acid; HETrE, hydroxyeicosatrienoic acid; PG, prostaglandin; PGE1, prostaglandin E1; TX, thromboxane; LT, leukotriene; EET, epoxyeicosatetraenoic acid; DiHETE, dihydroxyeicosatetraenoic acid; HETE, hydroxyeicosatetraenoic acid; HEPE, hydroxyeicosapentaenoic acid; Co-A, Coenzyme A

Text mining of the figure suggests these Homo sapiens genes: FADS2, ELOVL5, FADS1, ELOVL2, MYRF, AIR
